MYORG
Organism: Homo sapiens

Complexes listed under this subunit:
- MYORG x4 [PDB; PDB:7qqg, PDB:7qqf, PDB:7qqh]